# fat-7 (Delta(9)-fatty-acid desaturase fat-7, G5EGH6), Caenorhabditis elegans

Lipid metabolism enzyme curated in SwissLipids (SLP:000000271). Curated reactions: 4.

- 2 [Fe(II)-cytochrome b5] + 2 H(+) + hexadecanoyl-CoA + O2 => (9Z)-hexadecenoyl-CoA + 2 [Fe(III)-cytochrome b5] + 2 H2O [RHEA:36932]
- (11E)-octadecenoyl-CoA + 2 [Fe(II)-cytochrome b5] + 2 H+ + O2 => (9Z,11E)-octadecadienoyl-CoA + 2 [Fe(III)-cytochrome b5] + 2 H2O [RHEA:36936]
- 2 [Fe(II)-cytochrome b5] + 2 H(+) + heptadecanoyl-CoA + O2 => (9Z)-heptadecenoyl-CoA + 2 [Fe(III)-cytochrome b5] + 2 H2O [RHEA:36952]
- 2 [Fe(II)-cytochrome b5] + 2 H(+) + O2 + octadecanoyl-CoA => (9Z)-octadecenoyl-CoA + 2 [Fe(III)-cytochrome b5] + 2 H2O [RHEA:19722]